Organism: Homo sapiens
Source: UbiBrowser, known E3 ligase substrates

Substrates (2):
- TRIM9 (tripartite motif containing 9): PMID 20085810
- VASP (vasodilator stimulated phosphoprotein): PMID 31820781

E3 family: RING
E3 ubiquitin ligase: TRIM9 (tripartite motif containing 9)
